ALDOB: innate immunity interactions
Curated in InnateDB. Organism: Homo sapiens.

APP interacts with ALDOB (physical association). protein array, PMID 21832049